NAD+ biosynthetic pathways
Homo sapiens pathway, WikiPathways WP3645
Classified as: classic metabolic pathway; nicotinamide adenine dinucleotide biosynthesis, the salvage pathway; nicotinamide adenine dinucleotide biosynthetic pathway

NAD+ biosynthetic pathways. NAD+ levels are maintained by three independent pathways. First, the Preiss-Handler pathway uses dietary nicotinic acid and the enzyme nicotinic acid phosphoribosyltransferase (NAPRT) to generate NAMN, which is then transformed into NAAD by NAMN transferase (NMNAT). Three forms of this enzyme (NMNAT1, -2, and -3) have distinct subcellular localizations. The process is completed by the transformation of NAAD into NAD+ by NAD+ synthase (NADS). Second, the de novo synthesis pathway of NAD from tryptophan occurs through the kinurenine pathway (5). The first step in this pathway is the rate-limiting conversion of tryptophan to N-formylkinurenine (N-formylkin) by either IDO or TDO. Formylkinurenine is transformed into L-kinurenine (L-kin), 3-hydroxykinurenine, and 3-hydroxyanthranilic acid (3-HAA) and finally to ACMS. This compound can spontaneously condense and rearrange into quinolinic acid, which is transformed into NAMN, at which point it converges with the Preiss-Handler pathway. ACMS can also be decarboxylated into AMS by ACMS decarboxylase (ACMSD), leading to its oxidation into acetyl-CoA via the TCA cycle. Third, the NAD+ salvage pathway recycles the nicotinamide generated as a by-product of the enzymatic activities of NAD+-consuming enzymes: sirtuins, PARPs, and the cADPR synthases (CD38 and CD157). Initially, NAMPT recycles nicotinamide into NMN, which is then converted into NAD+ via the different NMNATs.

Proteins on this pathway have targeted assays available via the CPTAC Assay Portal.

Steps of the pathway (the order is not curated; it follows the arrows of the diagram):
1. Diet -> Tryptophan
2. Tryptophan -> N-Formylkin (catalysed by IDO1, TDO2)
3. N-Formylkin -> L-Kynurenine
4. L-Kynurenine -> 3-HAA
5. 3-HAA -> ACMS
6. ACMS -> Quinolinic acid
7. ACMS => AMS (catalysed by ACMSD; Rhea 16558)
8. Quinolinic acid -> Nicotinic acid mononucleotide (catalysed by QPRT)
9. Nicotinic acid mononucleotide -> Nicotinic acid adenine dinucleotide (catalysed by NMNAT1)
10. Nicotinic acid adenine dinucleotide -> NAD (catalysed by NADSYN1)
11. NAD <-> NADH
12. NAD -> (SIRT1, CD38, BST1, PARP1, SIRT2, PARP4, PARP2, TNKS, TNKS2, SIRT3, SIRT4, SIRT5, SIRT6, SIRT7)
13. (SIRT1, CD38, BST1, PARP1, SIRT2, PARP4, PARP2, TNKS, TNKS2, SIRT3, SIRT4, SIRT5, SIRT6, SIRT7) -> Nicotinamide
14. Nicotinamide -> Nicotinamide mononucleotide (catalysed by NAMPT)
15. Nicotinamide mononucleotide -> NAD (catalysed by NMNAT1)
16. AMS -> [TCA cycle]
17. Diet -> Nicotinic acid
18. Nicotinic acid -> Nicotinic acid mononucleotide (catalysed by NAPRT1)
19. Diet -> Nicotinamide riboside
20. Nicotinamide riboside -> Nicotinamide mononucleotide
21. Diet -> Nicotinamide

Gene products (22): SIRT1, NADSYN1, QPRT, TDO2, IDO1, CD38, BST1, NMNAT1, ACMSD, NAMPT, NAPRT, PARP1, SIRT2, PARP4, PARP2, TNKS, TNKS2, SIRT3, SIRT4, SIRT5, SIRT6, SIRT7

Small molecules: ACMS, Nicotinamide, Nicotinic acid, Tryptophan, L-Kynurenine, N-Formylkin, Nicotinic acid adenine dinucleotide, 3-HAA, Nicotinic acid mononucleotide, NADH, Nicotinamide mononucleotide, Nicotinamide riboside, AMS, Quinolinic acid, NAD

Linked pathways: TCA cycle
Diagram labels: Preiss-Handler pathway; De novo biosynthesis pathway; Salvage pathway; NAD-consuming enzymes
References:
- Bogan KL et al. (2008) Nicotinic acid, nicotinamide, and nicotinamide riboside: a molecular evaluation of NAD+ precursor vitamins in human nutrition. Annu Rev Nutr. PMID 18429699
- Verdin E (2015) NAD+ in aging, metabolism, and neurodegeneration. Science. PMID 26785480